MNXR171876: reaction in the MetaNetX namespace

Reaction: nigerone + NADP(+) + 2 H2O = 3 H(+) + 2 rubrofusarin B + O2 + NADPH
Mass and charge balanced.

The same reaction in each source database:
- Rhea 62792: 2 rubrofusarin B + NADPH + O2 + 3 H(+) = nigerone + NADP(+) + 2 H2O
